ANKRD28 (Homo sapiens): relations recorded in Comparative Toxicogenomics Database
Pathway Commons computed the links between genes from records about chemicals. Many just mean that two genes share a chemical or a treatment in the cited papers.

ANKRD28 has its expression controlled by ESR1 [PMID 19059307]; NOG [PMID 27188386].
ANKRD28 has its state changed by AQP7 [PMID 11972053, 32406909]; AQP9 [PMID 11972053, 19341753, 32406909]; AS3MT [PMID 28537708, 32406909]; CTSL [PMID 23968587, 32406909]; GSTO1 [PMID 16930657, 32406909]; PNP [PMID 12928150, 19248796, 32406909]; SLCO1B1 [PMID 16479312, 32406909].
ANKRD28 is affected by (-)-demecolcine [PMID 23649840]; acrylamide [PMID 32763439]; aflatoxin B1 [PMID 27153756]; all-trans-retinoic acid [PMID 23724009]; arsenite(3-) [PMID 32406909]; benzo[a]pyrene [PMID 19770486, 20064835, 20106945, 27901495]; benzo[a]pyrene diol epoxide I [PMID 19150397]; bisphenol A [PMID 22576693, 25181051, 30816183, 31601247, 32145629, 33376534 and 2 more]; carbamazepine [PMID 25979313]; cyclosporin A [PMID 20106945]; dorsomorphin [PMID 27188386]; doxorubicin [PMID 29803840]; entinostat [PMID 26272509, 27188386]; formaldehyde [PMID 23649840]; fulvestrant [PMID 31601247]; irinotecan [PMID 18927307]; ivermectin [PMID 32959892]; melphalan [PMID 22363485]; methylmercury chloride [PMID 23103053, 23179753, 27188386, 28001369]; paracetamol [PMID 21420995]; raloxifene hydrochloride [PMID 19059307]; tamoxifen [PMID 19059307]; trichostatin A [PMID 24935251, 26705709]; ursodeoxycholic acid [PMID 18422935]; valproic acid [PMID 23179753, 28001369].
ANKRD28 is in a complex with G3BP1.